Participants:
- N(1)-(5-phospho-beta-D-ribosyl)glycinamide [N1-(5-phospho-β-D-ribosyl)glycinamide(1−)]: CHEBI:143788; formula C7H14N2O8P, charge -1; SMILES [NH3+]CC(=O)N[C@@H]1O[C@H](COP(=O)([O-])[O-])[C@@H](O)[C@H]1O
- (6R)-5,10-methenyltetrahydrofolate: CHEBI:57455; formula C20H20N7O6, charge -1; SMILES Nc1nc2c(c(=O)[nH]1)[N+]1=CN(c3ccc(C(=O)N[C@@H](CCC(=O)[O-])C(=O)[O-])cc3)C[C@H]1CN2
- H2O [water]: CHEBI:15377; formula H2O, charge 0; SMILES O
- N(2)-formyl-N(1)-(5-phospho-beta-D-ribosyl)glycinamide [N2-formyl-N1-(5-phospho-β-D-ribosyl)glycinamide(2−)]: CHEBI:147286; formula C8H13N2O9P, charge -2; SMILES O=CNCC(=O)N[C@@H]1O[C@H](COP(=O)([O-])[O-])[C@@H](O)[C@H]1O
- (6S)-5,6,7,8-tetrahydrofolate [(6S)-5,6,7,8-tetrahydrofolate(2−)]: CHEBI:57453; formula C19H21N7O6, charge -2; SMILES Nc1nc2c(c(=O)[nH]1)N[C@@H](CNc1ccc(C(=O)N[C@@H](CCC(=O)[O-])C(=O)[O-])cc1)CN2
- 2 x H(+) [hydron]: CHEBI:15378; formula H, charge 1; SMILES [H+]
Reaction SMILES (left to right): [NH3+]CC(=O)N[C@@H]1O[C@H](COP(=O)([O-])[O-])[C@@H](O)[C@H]1O.[H][C@]12CNC3=C(C(=O)NC(N)=N3)/[N+]1=C/N(C1=CC=C(C(=O)N[C@@H](CCC(=O)[O-])C(=O)[O-])C=C1)C2.[H]O[H]>>O=CNCC(=O)N[C@@H]1O[C@H](COP(=O)([O-])[O-])[C@@H](O)[C@H]1O.NC1=NC2=C(N[C@@H](CNC3=CC=C(C(=O)N[C@@H](CCC(=O)[O-])C(=O)[O-])C=C3)CN2)C(=O)N1.[H+].[H+]
Status: approved, chemically balanced.

These participants make up RHEA:31131: N(1)-(5-phospho-beta-D-ribosyl)glycinamide + (6R)-5,10-methenyltetrahydrofolate + H2O = N(2)-formyl-N(1)-(5-phospho-beta-D-ribosyl)glycinamide + (6S)-5,6,7,8-tetrahydrofolate + 2 H(+)
Cross-references: KEGG R04326
